increased lipid accumulation
Key event 2130, AOP-Wiki

Level of organisation: Cellular
Upstream events: Estrogen receptor alpha inactivation
Downstream events: Increased fat mass

Part of:
- ERa inactivation alters AT expansion and functions and leads to insulin resistance and metabolically unhealthy obesity (AOP 493, as key event)